Organyl-acyl-glycero-phosphocholines (cpd27728) in ModelSEED biochemistry

formula C10H20NO7PR2, charge 0; SMILES *COC[C@H](COP(=O)([O-])OCC[N+](C)(C)C)OC(*)=O

Synonyms: a 1-organyl-2-acyl-sn-glycero-3-phosphocholine; a 1-radyl-2-acyl-sn-glycero-3-phosphocholine

MetaCyc Organyl-acyl-glycero-phosphocholines

Formed in:
- 1-Alkyl-sn-glycero-3-phosphocholines + ACYL-COA <=> CoA + Organyl-acyl-glycero-phosphocholines (rxn17478, EC 2.3.1.63)
Consumed in:
- 1-Alkyl-sn-glycero-3-phosphoethanolamine + Organyl-acyl-glycero-phosphocholines <=> 1-Alkyl-sn-glycero-3-phosphocholines + Alkyl-acyl-gly-P-EtOH-amines (rxn17459, EC 2.3.1.148)
- 1-Alkyl-sn-glycero-3-phosphoethanolamine + Organyl-acyl-glycero-phosphocholines <=> 1-Alkyl-sn-glycero-3-phosphocholines + 1-Alkyl-2-acyl-glycerol-P-Etn (rxn60625)